Relations of Homo sapiens LINC01104 in Comparative Toxicogenomics Database, through Pathway Commons

LINC01104 is affected by Aflatoxin B2 alpha [PMID 30157460]; aflatoxin B1 [PMID 30157460]; benzo[a]pyrene [PMID 30157460]; benzo[e]pyrene [PMID 30157460]; methapyrilene [PMID 30157460].